Theinmozhi2018 - Mechanism of PD1 inhibiting TCR signaling in Tumor immune regulation (BioModels BIOMD0000000724)

Organism: Homo sapiens
Publication: PMID 30356330
Annotated as: GO:0002840, GO:0002418, GO:0050852

Its a Deterministic ODE model showcasing mechanism of PDL1 induced TCR and CD38 signalling inhibition. The model also contains the LCK activation and inactivation phenomenon dependent on the particular phosphorylation site. This model is relevant in immunotherapy.

Compartments: Cell (size 1) NCIT:C28699, NCIT:C12546

Species
- LCKi: initial 25; UniProt P06239 LCK
- LCKyi: initial 25; UniProt P06239 LCK
- LCKya: initial 25; UniProt P06239 LCK
- LCKyiya: initial 25; UniProt P06239 LCK
- LCKpi: initial 0; UniProt P06239 LCK
- LCKt: initial 100; fixed; UniProt P06239 LCK. {[LCKt]}-({[LCKyiya]}+{[LCKyi]}+{[LCKya]}+{[LCKpi]})
- LCKactive: initial 50; fixed; UniProt P06239 LCK
- PD1: initial 500; UniProt Q9NZQ7 CD274
- PD1p1: initial 0; UniProt Q9NZQ7 CD274
- PD1p2: initial 0; UniProt Q9NZQ7 CD274
- CP1: initial 0; UniProt Q06124 PTPN11; UniProt Q9NZQ7 CD274
- SHP2: initial 300; UniProt Q06124 PTPN11
- CP2: initial 0; UniProt Q9NZQ7 CD274; UniProt Q06124 PTPN11
- CPactive: initial 0; fixed; UniProt Q06124 PTPN11; UniProt Q9NZQ7 CD274
- CD28a: initial 0; UniProt P10747 CD28
- CD28i: initial 250; UniProt P10747 CD28
- PI3K: initial 500; UniProt P27986 PIK3R1; UniProt P42336 PIK3CA
- PI3Kb: initial 0; UniProt P27986 PIK3R1; UniProt P42336 PIK3CA
- CD28t: initial 250; fixed; UniProt P10747 CD28. {[CD28t]}-({[CD28a]}+{[PI3Kb]})
- CD3a: initial 0; UniProt P20963 CD247
- CD3i: initial 50; UniProt P20963 CD247
- ZAP70a1: initial 0; UniProt P43403 ZAP70
- ZAP70i: initial 0; UniProt P20963 CD247; UniProt P43403 ZAP70
- ZAP70: initial 300; UniProt P43403 ZAP70
- ZAP70a2: initial 0; UniProt P43403 ZAP70
- PI3Kt: initial 500; fixed; UniProt P27986 PIK3R1; UniProt P42336 PIK3CA
- ZAP70t: initial 300; fixed; UniProt P43403 ZAP70. {[ZAP70t]}-({[ZAP70i]}+{[ZAP70a1]}+{[ZAP70a2]})
- LATa: initial 0; UniProt O43561 LAT
- LATi: initial 300; UniProt O43561 LAT
- LATt: initial 300; fixed; UniProt O43561 LAT. {[LATt]}-({[LATa]}+{[GADSa]}+{[SLP76i]}+{[SLP76a]})
- GADS: initial 300; UniProt P62993 GRB2; UniProt Q13588 GRAP
- SLP76: initial 300; UniProt Q13094 LCP2
- SLP76i: initial 0; UniProt Q13094 LCP2
- GADSt: initial 300; fixed; UniProt Q13588 GRAP; UniProt P62993 GRB2. {[GADSt]}-({[GADSa]}+{[SLP76i]}+{[SLP76a]})
- SLP76t: initial 300; fixed; UniProt Q13094 LCP2
- CD3t: initial 50; fixed; UniProt P20963 CD247. {[CD3t]}-({[CD3a]}+{[ZAP70i]}+{[ZAP70a1]}+{[ZAP70a2]})
- SLP76a: initial 0; UniProt Q13094 LCP2
- GADSa: initial 0; UniProt O43561 LAT; UniProt P62993 GRB2; UniProt Q13588 GRAP
- LCKinactive: initial 50; fixed; UniProt P06239 LCK

Reactions
1. LCK_P_LCKyi_inh: LCKi => LCKyi
   rate = Cell * Kpi_i * LCKi
2. LCK_P_LCKya_act: LCKi => LCKya
   rate = Cell * Kpa_i * LCKi
3. LCKya_P_LCKyiya_act: LCKya => LCKyiya
   rate = Cell * Kpi_ya * LCKya
4. LCKyi_P_LCKpi_inh: LCKyi => LCKpi
   rate = Cell * Kpa_yi * LCKyi
5. LCKyiya_DP_LCKyi: LCKyiya => LCKyi
   modifier: CPactive
   rate = Cell * Equation_for_Enzymatic_Dephosphorylation(Kdpi_yiya, CPactive, LCKyiya)
6. LCKya_DP_LCKi: LCKya => LCKi
   modifier: CPactive
   rate = Cell * Equation_for_Enzymatic_Dephosphorylation(Kdpa_ya, CPactive, LCKya)
7. LCKyi_DP_LCKi: LCKyi => LCKi
   modifier: CPactive
   rate = Cell * Equation_for_Enzymatic_Dephosphorylation(Kdpi_yi, CPactive, LCKyi)
8. LCKyiya_DP_LCKya: LCKyiya => LCKya
   modifier: CPactive
   rate = Cell * Equation_for_Enzymatic_Dephosphorylation(Kdpi_yiya, CPactive, LCKyiya)
9. LCKpi_DP_LCKyi: LCKpi => LCKyi
   modifier: CPactive
   rate = Cell * Equation_for_Enzymatic_Dephosphorylation(Kdpa_pi, CPactive, LCKpi)
10. PD1_P_PD1p1_act: PD1 => PD1p1
   modifiers: LCKactive (raises the rate), PD1p1, PD1p2 (lowers the rate), LCKt (raises the rate)
   rate = Cell * Equation_for_PD1_activation(Kp_pd1, LCKactive, PD1, KMp_pd1, PD1p1, PD1p2, LCKt, k)
11. PD1p1_P_PD1p2_act: PD1p1 => PD1p2
   modifier: LCKactive (raises the rate)
   rate = Cell * SMM_Enzyme_based(Kp_pd1, LCKactive, PD1p1, KMp_pd1)
12. PD1p1_Bd_SHP2: PD1p1 + SHP2 <=> CP1
   rate = Cell * (Ka_shp * PD1p1 * SHP2 - Kd1_shp * CP1)
13. PD1p2_Bd_SHP2: PD1p2 + SHP2 <=> CP2
   rate = Cell * (Ka_shp * PD1p2 * SHP2 - Kd1_shp * CP2)
14. CP2_Diss_SHP2_PD1p1: CP2 => SHP2 + PD1p1
   rate = Cell * Kd2_shp * CP2
15. CP2_DP_CP1: CP2 => CP1
   rate = Cell * Kdp_cp2 * CP2
16. CP1_Diss_PD1_SHP2: CP1 => SHP2 + PD1
   rate = Cell * Kd2_shp * CP1
17. CD28i_P_CD28a: CD28i => CD28a
   modifier: LCKactive (raises the rate)
   rate = Cell * SMM_Enzyme_based(Kp_cd28, LCKactive, CD28i, KMp_cd28)
18. CD28a_DP_CD28i: CD28a => CD28i
   modifier: CPactive (raises the rate)
   rate = Cell * SMM_Enzyme_based(Kdp_cd28, CPactive, CD28a, KMdp_cd28)
19. CD28a_Bd_PI3K: CD28a + PI3K <=> PI3Kb
   rate = Cell * (Ka_pi3k * CD28a * PI3K - Kd_pi3k * PI3Kb)
20. CD3i_P_CD3a: CD3i => CD3a
   modifier: LCKactive (raises the rate)
   rate = Cell * SMM_Enzyme_based(Kp_cd3, LCKactive, CD3i, KMp_cd3)
21. CD3a_DP_CD3i: CD3a => CD3i
   modifier: CPactive (raises the rate)
   rate = Cell * SMM_Enzyme_based(Kdp_cd3, CPactive, CD3a, KMdp_cd3)
22. CD3a_Bd_ZAP70: CD3a + ZAP70 <=> ZAP70i
   rate = Cell * (Ka_zap * CD3a * ZAP70 - Kd_zap * ZAP70i)
23. ZAP70i_P_ZAP70a1: ZAP70i => ZAP70a1
   modifier: LCKactive (raises the rate)
   rate = Cell * Equation_for_Enzymatic_Dephosphorylation(Kp1_zap, LCKactive, ZAP70i)
24. ZAP70a1_P_ZAP70a2: ZAP70a1 => ZAP70a2
   modifier: LCKactive (raises the rate)
   rate = Cell * Equation_for_Enzymatic_Dephosphorylation(Kp2_zap, LCKactive, ZAP70a1)
25. LATi_P_LATa: LATi => LATa
   modifier: ZAP70a2 (raises the rate)
   rate = Cell * Equation_for_Enzymatic_Dephosphorylation(Kp_lat, ZAP70a2, LATi)
26. LATa_Bd_GADS: LATa + GADS <=> GADSa
   rate = Cell * (Ka_gads * LATa * GADS - Kd_gads * GADSa)
27. GADSa_Bd_SLP76: GADSa + SLP76 <=> SLP76i
   rate = Cell * (Ka_slp * GADSa * SLP76 - Kd_slp * SLP76i)
28. SLP76i_P_SLC76a: SLP76i => SLP76a
   modifier: ZAP70a2 (raises the rate)
   rate = Cell * Equation_for_Enzymatic_Dephosphorylation(Kp_slp, ZAP70a2, SLP76i)

Rules and equations
- SLP76t = SLP76 + SLP76a + SLP76i
- Kdpa_yiya = 2.4e-05 * ModelValue_0
- ZAP70t = ZAP70 + ZAP70i + ZAP70a1 + ZAP70a2
- CD28t = CD28i + CD28a + PI3Kb
- Kdpi_yiya = 1.2e-05 * ModelValue_0
- LCKactive = LCKya + LCKyiya
- LATt = LATi + LATa + GADSa + SLP76i + SLP76a
- LCKinactive = LCKi + LCKyi + LCKpi
- Kdpa_pi = 1.2e-07 * ModelValue_0
- PI3Kt = PI3K + PI3Kb
- CD3t = CD3i + CD3a + ZAP70i + ZAP70a1 + ZAP70a2
- Kdpi_yi = 2.4e-05 * ModelValue_0
- perc_LCK_inactive = LCKinactive / (LCKi + LCKpi + LCKya + LCKyi + LCKyiya) * 100
- perc_LCK_active = LCKactive / (LCKi + LCKpi + LCKya + LCKyi + LCKyiya) * 100
- LAT_phosphorylated = LATa + GADSa + SLP76i + SLP76a
- perc_ZAP70_free = ZAP70 / (ZAP70 + ZAP70i + ZAP70a1 + ZAP70a2) * 100
- LCK_phos_Y394 = LCKya + LCKyiya + LCKpi
- LCK_phos_Y505 = LCKyi + LCKyiya + LCKpi
- ZAP70_phos_Y93 = ZAP70a2
- CD28_phosphorylated = PI3Kb + CD28a
- ZAP70_phos_Y315 = ZAP70a2 + ZAP70a2
- LCKt = LCKi + LCKya + LCKyi + LCKyiya + LCKpi
- perc_PI3K_free = PI3K / (PI3Kb + PI3K) * 100
- CD3z_phosphorylated = CD3a + ZAP70i + ZAP70a1 + ZAP70a2
- GADSt = GADS + GADSa + SLP76i + SLP76a
- Kdpa_ya = 6e-06 * ModelValue_0
- CPactive = CP1 + CP2
- perc_SHP2_free = SHP2 / (SHP2 + CPactive) * 100
- perc_SHP2_bound = CPactive / (SHP2 + CPactive) * 100

Functions
- SMM_Enzyme_based(kcat, Enzyme, Substrate, Km) = kcat * Enzyme * Substrate / (Km + Substrate)
- Equation_for_PD1_activation(kcat, Enzyme, Substrate, Km, X1, X2, Y1, k) = kcat * Enzyme * Substrate / (Km + Substrate) * (1 - (X1 + X2) / (Y1 * k))
- Equation_for_Enzymatic_Dephosphorylation(ka, Enzyme, Substrate) = ka * Enzyme * Substrate

Parameters
Kpi_i (Kpi,i) = 6e-07 1/s; Kpi_ya (Kpi,ya) = 6e-05 1/s; Kpa_i (Kpa,i) = 1e-06 1/s; Kpa_yi (Kpa,yi) = 0.00075 1/s; k = 41; Kp_pd1 (Kp,pd1) = 7.5 1/s; KMp_pd1 (KMp,pd1) = 1000 nmol/l; Ka_shp (Ka,shp) = 0.0065 l/(nmol*s); Kd1_shp (Kd1,shp) = 10 1/s; Kd2_shp (Kd2,shp) = 1 1/s; Kdp_cp2 (Kdp,cp2) = 5e-08 1/s; Kp_cd28 (Kp,cd28) = 1 1/s
KMp_cd28 (KMp,cd28) = 1000 nmol/l; Kdp_cd28 (Kdp,cd28) = 5 1/s; KMdp_cd28 (KMdp,cd28) = 500 nmol/l; Ka_pi3k (Ka,pi3k) = 1.4e-06 l/(nmol*s); Kd_pi3k (Kd,pi3k) = 0.0009 1/s; Kp_cd3 (Kp,cd3) = 3.29 1/s; KMp_cd3 (KMp,cd3) = 80 nmol/l; Kdp_cd3 (Kdp,cd3) = 5 1/s; KMdp_cd3 (KMdp,cd3) = 150 nmol/l; Ka_zap (Ka,zap) = 7e-05 l/(nmol*s); Kd_zap (Kd,zap) = 0.001 1/s; Kp1_zap (Kp1,zap) = 2e-06 l/(nmol*s)
Kp2_zap (Kp2,zap) = 3e-05 l/(nmol*s); Kp_lat (Kp,lat) = 0.001 l/(nmol*s); Ka_gads (Ka,gads) = 0.0005 l/(nmol*s); Kd_gads (Kd,gads) = 1.5 1/s; Ka_slp (Ka,slp) = 0.015 l/(nmol*s); Kd_slp (Kd,slp) = 0.12 1/s; Kp_slp (Kp,slp) = 0.003 l/(nmol*s); LCK_switch = 0; ModelValue_0 (Initial for LCK_switch) = 0

Initial assignments
- ModelValue_0 = LCK_switch